Reaction: Benzyloxycarbonyl-Gln-Leu (MNXM167192) + N,N-dimethyl-1,4-phenylenediamine (MNXM3664) = NH4(+) (MNXM729302) + Protein N5-alkylglutamine (MNXM732494)
Not balanced or not checked.

The same reaction in each source database:
- SABIO-RK: N,N-Dimethyl-1,4-phenylenediamine + Benzyloxycarbonyl-Gln-Leu = NH3 + Protein N5-alkylglutamine

Names: protein-glutamine gamma-glutamyltransferase
EC numbers: 2.3.2.13 (protein-glutamine gamma-glutamyltransferase)
Source identifiers: SABIO-RK 6829
MetaNetX MNXR132974
